Reactions with no subsystem in Homo sapiens (part 5 of 8)
Subsystem of Bordbar2011_MultiTissueType_MetabolicNetwork (BioModels MODEL1111070003), a genome-scale metabolic model of Homo sapiens. It holds 1446 reactions.

702. 2-Oxoglutarate dehydrogenase complex, mitochondrial
   2-Oxoadipate + CoA + NAD+ => CO2 + Glutaryl-CoA + NADH  (hepatocyte_mitochondrion)

703. saccharopine dehydrogenase (NAD, L-glutamate-forming), mitochondrial
   H2O + L-Saccharopine + NAD+ <=> L-2-Aminoadipate 6-semialdehyde + L-Glutamate + H+ + NADH  (hepatocyte_mitochondrion)

704. L-aminoadipate-semialdehyde dehydrogenase (NADH), mitochondrial
   L-2-Aminoadipate 6-semialdehyde + H2O + NAD+ => L-2-Aminoadipate + 2 H+ + NADH  (hepatocyte_mitochondrion)

705. valine transaminase, mitochondrial
   2-Oxoglutarate + L-Valine <=> 3-Methyl-2-oxobutanoate + L-Glutamate  (hepatocyte_mitochondrion)

706. 3-Methyl-2-oxobutanoate dehydrogenase, mitochondrial
   3-Methyl-2-oxobutanoate + CoA + NAD+ => CO2 + Isobutyryl-CoA + NADH  (hepatocyte_mitochondrion)

707. acyl-CoA dehydrogenase, mitochondrial
   FAD + Isobutyryl-CoA <=> 2-Methylprop-2-enoyl-CoA + FADH2  (hepatocyte_mitochondrion)

708. enoyl-CoA hydratase, mitochondrial
   2-Methylprop-2-enoyl-CoA + H2O <=> (S)-3-Hydroxyisobutyryl-CoA  (hepatocyte_mitochondrion)

709. 3-hydroxyisobutyryl-CoA hydrolase, mitochondrial
   H2O + (S)-3-Hydroxyisobutyryl-CoA => (S)-3-hydroxyisobutyrate + CoA + H+  (hepatocyte_mitochondrion)

710. 3-hydroxyisobutyrate dehydrogenase, mitochondrial
   (S)-3-hydroxyisobutyrate + NAD+ <=> H+ + (S)-Methylmalonate semialdehyde + NADH  (hepatocyte_mitochondrion)

711. aldehyde dehydrogenase (NAD), mitochondrial
   H2O + (S)-Methylmalonate semialdehyde + NAD+ => 2 H+ + Methylmalonate + NADH  (hepatocyte_mitochondrion)

712. (S)-methylmalonyl-CoA hydrolase
   CoA + H+ + Methylmalonate => H2O + (S)-Methylmalonyl-CoA  (hepatocyte_mitochondrion)

713. methylmalonyl-CoA epimerase, mitochondrial
   (S)-Methylmalonyl-CoA <=> (R)-Methylmalonyl-CoA  (hepatocyte_mitochondrion)

714. Propionyl-CoA carboxylase, mitochondrial
   ATP + Bicarbonate + Propanoyl-CoA (C3:0CoA) <=> ADP + H+ + (S)-Methylmalonyl-CoA + Phosphate  (hepatocyte_mitochondrion)

715. saccharopine dehydrogenase (NADP, L-lysine-forming), mitochondrial
   2-Oxoglutarate + H+ + L-Lysine + NADPH => H2O + L-Saccharopine + NADP+  (hepatocyte_mitochondrion)

716. non-enzymatic reaction, mitochondrial
   H2O + 3-Sulfinylpyruvate => 2 H+ + Pyruvate + Sulfite  (hepatocyte_mitochondrion)

717. malic enzyme (NADP)
   L-Malate + NADP+ <=> CO2 + NADPH + Pyruvate  (hepatocyte_mitochondrion)

718. pyruvate carboxylase, mitochondrial
   ATP + Bicarbonate + Pyruvate => ADP + H+ + Oxaloacetate + Phosphate  (hepatocyte_mitochondrion)

719. citrate synthase
   Acetyl-CoA + H2O + Oxaloacetate => Citrate + CoA + H+  (hepatocyte_mitochondrion)

720. Aconitate hydratase
   Citrate <=> Isocitrate  (hepatocyte_mitochondrion)

721. Isocitrate dehydrogenase (NAD+)
   Isocitrate + NAD+ => 2-Oxoglutarate + CO2 + NADH  (hepatocyte_mitochondrion)

722. Isocitrate dehydrogenase (NADP+)
   Isocitrate + NADP+ => 2-Oxoglutarate + CO2 + NADPH  (hepatocyte_mitochondrion)

723. Phosphoenolpyruvate carboxykinase (GTP), mitochondrial
   GTP + Oxaloacetate => CO2 + GDP + Phosphoenolpyruvate  (hepatocyte_mitochondrion)

724. pyruvate dehydrogenase, mitochondrial
   CoA + NAD+ + Pyruvate => Acetyl-CoA + CO2 + NADH  (hepatocyte_mitochondrion)

725. acetyl-CoA hydrolase, mitochondrial
   Acetyl-CoA + H2O => Acetate + CoA + H+  (hepatocyte_mitochondrion)

726. acetyl-CoA synthetase
   Acetate + ATP + CoA => Acetyl-CoA + AMP + Diphosphate  (hepatocyte_mitochondrion)

727. glycine C-acetyltransferase, mitochondrial
   Acetyl-CoA + Glycine <=> L-2-Amino-3-oxobutanoate + CoA  (hepatocyte_mitochondrion)

728. L-2-amino-3-oxobutanoate decarboxylation, mitochondrial
   L-2-Amino-3-oxobutanoate + H+ => Aminoacetone + CO2  (hepatocyte_mitochondrion)

729. succinate-semialdehyde dehydrogenase, mitochondrial
   H2O + NAD+ + Succinic semialdehyde => 2 H+ + NADH + Succinate  (hepatocyte_mitochondrion)

730. malic enzyme (NAD), mitochondrial
   L-Malate + NAD+ => CO2 + NADH + Pyruvate  (hepatocyte_mitochondrion)

731. carnitine O-aceyltransferase, mitochondrial
   CoA + propionyl-carnitine <=> L-Carnitine + Propanoyl-CoA (C3:0CoA)  (hepatocyte_mitochondrion)

732. carnitine dodecanoyltransferase (C12:0Crn), mitochondria
   CoA + dodecanoylcarnitine (C12:0Crn) <=> L-Carnitine + Dodecanoyl-CoA (n-C12:0CoA)  (hepatocyte_mitochondrion)

733. carnitine docosahexaenoyltransferase (C22:6Crn, n3), mitochondrial
   L-Carnitine + "docosahexaenoyl-CoA (C22:6CoA, n-3)" <=> CoA + "docosahexaenoyl carnitine (C22:6Crn, n-3)"  (hepatocyte_mitochondrion)

734. carnitine docosapentaenoyltransferase (C22:5Crn, n3), mitochondrial
   L-Carnitine + "docosapentaenoyl-CoA (C22:5CoA, n-3)" <=> CoA + "docosapentaenoyl carnitine (C22:5Crn, n-3)"  (hepatocyte_mitochondrion)

735. carnitine docosapentaenoyltransferase (C22:5Crn, n6), mitochondrial
   L-Carnitine + "docosapentaenoyl-CoA (C22:5CoA, n-6)" <=> CoA + "docosapentaenoyl carnitine (C22:5Crn, n-6)"  (hepatocyte_mitochondrion)

736. carnitine eicosenoyltransferase (C20:1Crn, n9), mitochondrial
   L-Carnitine + "eicosenoyl-CoA (C20:1CoA, n-9)" <=> CoA + "eicosenoyl carnitine (C20:1Crn, n9)"  (hepatocyte_mitochondrion)

737. carnitine eicosatetraenoyltransferase (C20:5Crn, n3), mitochondrial
   L-Carnitine + "eicosapentaenoyl-CoA (C20:5CoA, n-3)" <=> CoA + "eicosapentaenoyl carnitine (C20:5Crn, n-3)"  (hepatocyte_mitochondrion)

738. carnitine eicosatetraenoyltransferase (C20:4Crn, n6), mitochondrial
   L-Carnitine + "eicosatetraenoyl-CoA (C20:4CoA, n-6)" <=> CoA + "eicosatetraenoyl carnitine (C20:4Crn, n-6)"  (hepatocyte_mitochondrion)

739. carnitine eicosatrienoyltransferase (C20:3Crn, n6), mitochondrial
   L-Carnitine + "eicosatrienoyl-CoA (C20:3CoA, n-6)" <=> CoA + "eicosatrienoyl carnitine (C20:3Crn, n-6)"  (hepatocyte_mitochondrion)

740. carnitine eicosatrienoyltransferase (C20:3Crn, n9), mitochondrial
   L-Carnitine + "eicosatrienoyl-CoA (C20:3CoA, n-9)" <=> CoA + "eicosatrienoyl carnitine (C20:3Crn, n9)"  (hepatocyte_mitochondrion)

741. carnitine eicosanoyltransferase (C20:0Crn), mitochondria
   CoA + "eicosanoylcarnitine, C20:0crn" <=> L-Carnitine + Eicosanoyl-CoA (n-C20:0CoA)  (hepatocyte_mitochondrion)

742. carnitine hexadecenoyltransferase (C16:1Crn, n7), mitochondrial
   L-Carnitine + "hexadecenoyl-CoA (C16:1CoA, n-7)" <=> CoA + "hexadecenoyl carnitine (C16:1Crn, n-7)"  (hepatocyte_mitochondrion)

743. carnitine pentadecanoyltransferase (C17:0CoA), mitochondrial
   L-Carnitine + heptadecanoyl CoA (C17:0CoA) <=> CoA + heptadecanoyl carnitine (C17:0Crn)  (hepatocyte_mitochondrion)

744. carnitine octadecenoyltransferase (C18:1Crn, n9), mitochondrial
   L-Carnitine + "octadecenoyl-CoA (C18:1CoA, n-9)" <=> CoA + "octadecenoyl carnitine (C18:1Crn, n9)"  (hepatocyte_mitochondrion)

745. carnitine octadecadienoyltransferase (C18:2Crn, n6), mitochondrial
   L-Carnitine + "octadecadienoyl-CoA (C18:2CoA, n-6)" <=> CoA + "octadecadienoyl carnitine (C18:2Crn, n-6)"  (hepatocyte_mitochondrion)

746. carnitine octadecatrienoyltransferase (C18:3Crn, n3), mitochondrial
   L-Carnitine + "octadecatrienoyl-CoA (C18:3CoA, n-3)" <=> CoA + "octadecatrienoyl carnitine (C18:3Crn, n3)"  (hepatocyte_mitochondrion)

747. carnitine octadecatrienoyltransferase (C18:3Crn, n6), mitochondrial
   L-Carnitine + "octadecatrienoyl-CoA (C18:3CoA, n-6)" <=> CoA + "octadecatrienoyl carnitine (C18:3Crn, n6)"  (hepatocyte_mitochondrion)

748. carnitine ocosatetraenoyltransferase (C22:4Crn, n6), mitochondrial
   L-Carnitine + "ocosatetraenoyl-CoA (C22:4CoA, n-6)" <=> CoA + "ocosatetraenoyl carnitine (C22:4Crn, n-6)"  (hepatocyte_mitochondrion)

749. carnitine octadecanoyltransferase (C18:0Crn), mitochondria
   CoA + Stearoylcarnitine (C18:0Crn) <=> L-Carnitine + Stearyl-CoA (n-C18:0CoA)  (hepatocyte_mitochondrion)

750. carnitine pentadecanoyltransferase (C15:0Crn), mitochondria
   CoA + pentadecanoylcarnitine (C15:0Crn) <=> L-Carnitine + pentadecanoyl-CoA (C15:0CoA)  (hepatocyte_mitochondrion)

751. carnitine palmitoyltransferase (C16:0Crn), mitochondrial
   CoA + L-Palmitoylcarnitine (C16:0Crn) <=> L-Carnitine + Palmitoyl-CoA (n-C16:0CoA)  (hepatocyte_mitochondrion)

752. carnitine tetradecenoyltransferase (C14:1Crn, n7), mitochondrial
   L-Carnitine + "tetradecenoyl-CoA (C14:1CoA, n-7)" <=> CoA + "tetradecenoyl carnitine (C14:1Crn, n-7)"  (hepatocyte_mitochondrion)

753. carnitine tetradecanoyltransferase (C14:0Crn, mitochondria
   CoA + tetradecanoylcarnitine (C14:0Crn) <=> L-Carnitine + Tetradecanoyl-CoA (n-C14:0CoA)  (hepatocyte_mitochondrion)

754. Beta oxidation of long chain fatty acid
   CoA + FAD + H2O + NAD+ + Tetradecanoyl-CoA (n-C14:0CoA) => Acetyl-CoA + Dodecanoyl-CoA (n-C12:0CoA) + FADH2 + H+ + NADH  (hepatocyte_mitochondrion)

755. Beta oxidation of fatty acid
   CoA + Dodecanoyl-CoA (n-C12:0CoA) + FAD + H2O + NAD+ => Acetyl-CoA + Decanoyl-CoA (C10:0CoA) + FADH2 + H+ + NADH  (hepatocyte_mitochondrion)

756. Beta oxidation of fatty acid
   CoA + Decanoyl-CoA (C10:0CoA) + FAD + H2O + NAD+ => Acetyl-CoA + FADH2 + H+ + NADH + Octanoyl-CoA (C8:0CoA)  (hepatocyte_mitochondrion)

757. Beta oxidation of fatty acid
   CoA + FAD + H2O + NAD+ + Octanoyl-CoA (C8:0CoA) => Acetyl-CoA + FADH2 + H+ + Hexanoyl-CoA (C6:0CoA) + NADH  (hepatocyte_mitochondrion)

758. Beta oxidation of fatty acid
   CoA + FAD + H2O + Hexanoyl-CoA (C6:0CoA) + NAD+ => Acetyl-CoA + Butanoyl-CoA (C4:0CoA) + FADH2 + H+ + NADH  (hepatocyte_mitochondrion)

759. Beta oxidation of fatty acid
   Butanoyl-CoA (C4:0CoA) + CoA + FAD + H2O + NAD+ => 2 Acetyl-CoA + FADH2 + H+ + NADH  (hepatocyte_mitochondrion)

760. Beta oxidation of long chain fatty acid
   CoA + FAD + H2O + NAD+ + Palmitoyl-CoA (n-C16:0CoA) => Acetyl-CoA + FADH2 + H+ + NADH + Tetradecanoyl-CoA (n-C14:0CoA)  (hepatocyte_mitochondrion)

761. Beta oxidation of odd chain fatty acid
   CoA + FAD + H2O + NAD+ + pentadecanoyl-CoA (C15:0CoA) => Acetyl-CoA + FADH2 + H+ + NADH + tridecanoyl-CoA (C13:0CoA)  (hepatocyte_mitochondrion)

762. Beta oxidation of odd chain fatty acid
   CoA + FAD + H2O + NAD+ + tridecanoyl-CoA (C13:0CoA) => Acetyl-CoA + endecanoyl-CoA (C11:0CoA) + FADH2 + H+ + NADH  (hepatocyte_mitochondrion)

763. Beta oxidation of odd chain fatty acid
   CoA + endecanoyl-CoA (C11:0CoA) + FAD + H2O + NAD+ => Acetyl-CoA + FADH2 + H+ + NADH + nonanoyl-CoA (C9:0CoA)  (hepatocyte_mitochondrion)

764. Beta oxidation of odd chain fatty acid
   CoA + FAD + H2O + NAD+ + nonanoyl-CoA (C9:0CoA) => Acetyl-CoA + FADH2 + H+ + heptanoyl-CoA (C7:0CoA) + NADH  (hepatocyte_mitochondrion)

765. Beta oxidation of odd chain fatty acid
   CoA + FAD + H2O + heptanoyl-CoA (C7:0CoA) + NAD+ => Acetyl-CoA + FADH2 + H+ + NADH + Pentanoyl-CoA (C5:0CoA)  (hepatocyte_mitochondrion)

766. Beta oxidation of odd chain fatty acid
   CoA + FAD + H2O + NAD+ + Pentanoyl-CoA (C5:0CoA) => Acetyl-CoA + FADH2 + H+ + NADH + Propanoyl-CoA (C3:0CoA)  (hepatocyte_mitochondrion)

767. propionyl-CoA synthetase, mitochondrial
   ATP + CoA + Propionate <=> AMP + Propanoyl-CoA (C3:0CoA) + Diphosphate  (hepatocyte_mitochondrion)

768. Beta oxidation of long chain fatty acid
   CoA + FAD + H2O + NAD+ + Stearyl-CoA (n-C18:0CoA) => Acetyl-CoA + FADH2 + H+ + NADH + Palmitoyl-CoA (n-C16:0CoA)  (hepatocyte_mitochondrion)

769. Beta oxidation of long chain fatty acid
   CoA + Eicosanoyl-CoA (n-C20:0CoA) + FAD + H2O + NAD+ => Acetyl-CoA + FADH2 + H+ + NADH + Stearyl-CoA (n-C18:0CoA)  (hepatocyte_mitochondrion)

770. aldo-keto reductase family 1, member D1 (delta 4-3-ketosteroid-5-beta-reductase)
   H+ + NADPH + "7alpha,12alpha-Dihydroxycholest-4-en-3-one" => NADP+ + "7alpha,12alpha-Dihydroxy-5beta-cholestan-3-one"  (hepatocyte_cytosol)

771. aldo-keto reductase family 1, member C4 (chlordecone reductase; 3-alpha hydroxysteroid dehydrogenase, type I; dihydrodiol dehydrogenase 4)
   H+ + NADH + "7alpha,12alpha-Dihydroxy-5beta-cholestan-3-one" => NAD+ + "3alpha,7alpha,12alpha-Trihydroxy-5beta-cholestane"  (hepatocyte_cytosol)

772. alcohol dehydrogenase, forward rxn (ethanol -> acetaldehyde)
   Ethanol + NAD+ => Acetaldehyde + H+ + NADH  (hepatocyte_cytosol)

773. alcohol dehydrogenase (ethanol, NADP), forward reaction
   Ethanol + NADP+ => Acetaldehyde + H+ + NADPH  (hepatocyte_cytosol)

774. aldehyde oxidase
   H2O + (S)-Methylmalonate semialdehyde + O2 => H+ + Hydrogen peroxide + Methylmalonate  (hepatocyte_cytosol)

775. ATP maintenance requirment
   ATP + H2O => ADP + H+ + Phosphate  (hepatocyte_cytosol)

776. bile acid Coenzyme A: amino acid N-acyltransferase
   Choloyl-CoA + Taurine => CoA + taurocholic acid  (hepatocyte_cytosol)

777. catalase
   2 Hydrogen peroxide => 2 H2O + O2  (hepatocyte_cytosol)

778. catalase, mitochondrial
   2 Hydrogen peroxide => 2 H2O + O2  (hepatocyte_mitochondrion)

779. catalase
   2 Hydrogen peroxide => 2 H2O + O2  (hepatocyte_peroxisome)

780. carbamoyl-phosphate synthase (ammonia)
   2 ATP + CO2 + H2O + Ammonium => 2 ADP + Carbamoyl phosphate + 3 H+ + Phosphate  (hepatocyte_mitochondrion)

781. ornithine carbamoyltransferase, mitochondrial
   Carbamoyl phosphate + L-Ornithine <=> L-Citrulline + H+ + Phosphate  (hepatocyte_mitochondrion)

782. Choline kinase
   ATP + Choline => ADP + Choline phosphate + H+  (hepatocyte_cytosol)

783. Citrate lyase (ATP-requiring)
   ATP + Citrate + CoA => Acetyl-CoA + ADP + Oxaloacetate + Phosphate  (hepatocyte_cytosol)

784. cytidylate kinase (CMP), mitochondrial
   ATP + CMP <=> ADP + CDP  (hepatocyte_mitochondrion)

785. nucleoside-diphosphate kinase (ATP:CDP), mitochondrial
   ATP + CDP <=> ADP + CTP  (hepatocyte_mitochondrion)

786. CDP-Diacylglycerol synthetase, mitochondrial, human hepatocyte
   CTP + H+ + 0.001 "Phosphatidate, Hepatocyte" <=> 0.001 "CDPdiacylglycerol, human hepatocyte" + Diphosphate  (hepatocyte_mitochondrion)

787. CDP-diacylglycerol--serine O-phosphatidyltransferae, mitochondrial, human hepatocyte
   0.001 "CDPdiacylglycerol, human hepatocyte" + sn-Glycerol 3-phosphate <=> CMP + H+ + 0.001 "Phosphatidylglycerophosphate, Hybridoma"  (hepatocyte_mitochondrion)

788. phosphatidylglycerol phosphate phosphatase A, mitochondrial, human hepatocyte
   H2O + 0.001 "Phosphatidylglycerophosphate, Hybridoma" => 0.001 "Phosphatidylglycerol, human hepatocyte" + Phosphate  (hepatocyte_mitochondrion)

789. cardiolipin synthase, hepatocyte
   0.001 "CDPdiacylglycerol, human hepatocyte" + 0.001 "Phosphatidylglycerol, human hepatocyte" => 0.001 "cardiolipin, hepatocyte" + CMP + H+  (hepatocyte_mitochondrion)

790. dimethylallyltranstransferase
   Dimethylallyl diphosphate + Isopentenyl diphosphate => Geranyl diphosphate + Diphosphate  (hepatocyte_cytosol)

791. geranyltranstransferase
   Geranyl diphosphate + Isopentenyl diphosphate => Farnesyl diphosphate + Diphosphate  (hepatocyte_cytosol)

792. Beta oxidation of fatty acid
   6 CoA + 5 FAD + 6 H2O + 6 NAD+ + "tetradecenoyl-CoA (C14:1CoA, n-7)" => 7 Acetyl-CoA + 5 FADH2 + 6 H+ + 6 NADH  (hepatocyte_mitochondrion)

793. Beta oxidation of fatty acid
   7 CoA + 6 FAD + 7 H2O + "hexadecenoyl-CoA (C16:1CoA, n-7)" + 7 NAD+ => 8 Acetyl-CoA + 6 FADH2 + 7 H+ + 7 NADH  (hepatocyte_mitochondrion)

794. Beta oxidation of odd chain fatty acid
   CoA + FAD + H2O + heptadecanoyl CoA (C17:0CoA) + NAD+ => Acetyl-CoA + FADH2 + H+ + NADH + pentadecanoyl-CoA (C15:0CoA)  (hepatocyte_mitochondrion)

795. Beta oxidation of fatty acid
   8 CoA + 7 FAD + 8 H2O + 8 NAD+ + "octadecenoyl-CoA (C18:1CoA, n-9)" => 9 Acetyl-CoA + 7 FADH2 + 8 H+ + 8 NADH  (hepatocyte_mitochondrion)

796. Beta oxidation of fatty acid
   8 CoA + 6 FAD + 8 H2O + 8 NAD+ + "octadecadienoyl-CoA (C18:2CoA, n-6)" => 9 Acetyl-CoA + 6 FADH2 + 8 H+ + 8 NADH  (hepatocyte_mitochondrion)

797. Beta oxidation of fatty acid
   8 CoA + 5 FAD + 8 H2O + 8 NAD+ + "octadecatrienoyl-CoA (C18:3CoA, n-3)" => 9 Acetyl-CoA + 5 FADH2 + 8 H+ + 8 NADH  (hepatocyte_mitochondrion)

798. Beta oxidation of fatty acid
   8 CoA + 5 FAD + 8 H2O + 8 NAD+ + "octadecatrienoyl-CoA (C18:3CoA, n-6)" => 9 Acetyl-CoA + 5 FADH2 + 8 H+ + 8 NADH  (hepatocyte_mitochondrion)

799. Beta oxidation of fatty acid
   9 CoA + "eicosenoyl-CoA (C20:1CoA, n-9)" + 8 FAD + 9 H2O + 9 NAD+ => 10 Acetyl-CoA + 8 FADH2 + 9 H+ + 9 NADH  (hepatocyte_mitochondrion)

800. Beta oxidation of fatty acid
   9 CoA + "eicosatrienoyl-CoA (C20:3CoA, n-6)" + 6 FAD + 9 H2O + 9 NAD+ => 10 Acetyl-CoA + 6 FADH2 + 9 H+ + 9 NADH  (hepatocyte_mitochondrion)

801. Beta oxidation of fatty acid
   9 CoA + "eicosatrienoyl-CoA (C20:3CoA, n-9)" + 6 FAD + 9 H2O + 9 NAD+ => 10 Acetyl-CoA + 6 FADH2 + 9 H+ + 9 NADH  (hepatocyte_mitochondrion)

802. Beta oxidation of fatty acid
   9 CoA + "eicosatetraenoyl-CoA (C20:4CoA, n-6)" + 5 FAD + 9 H2O + 9 NAD+ => 10 Acetyl-CoA + 5 FADH2 + 9 H+ + 9 NADH  (hepatocyte_mitochondrion)

803. Beta oxidation of fatty acid
   9 CoA + "eicosapentaenoyl-CoA (C20:5CoA, n-3)" + 4 FAD + 9 H2O + 9 NAD+ => 10 Acetyl-CoA + 4 FADH2 + 9 H+ + 9 NADH  (hepatocyte_mitochondrion)

804. Beta oxidation of fatty acid
   10 CoA + 6 FAD + 10 H2O + 10 NAD+ + "ocosatetraenoyl-CoA (C22:4CoA, n-6)" => 11 Acetyl-CoA + 6 FADH2 + 10 H+ + 10 NADH  (hepatocyte_mitochondrion)

805. Beta oxidation of fatty acid
   10 CoA + "docosapentaenoyl-CoA (C22:5CoA, n-3)" + 5 FAD + 10 H2O + 10 NAD+ => 11 Acetyl-CoA + 5 FADH2 + 10 H+ + 10 NADH  (hepatocyte_mitochondrion)

806. Beta oxidation of fatty acid
   10 CoA + "docosapentaenoyl-CoA (C22:5CoA, n-6)" + 5 FAD + 10 H2O + 10 NAD+ => 11 Acetyl-CoA + 5 FADH2 + 10 H+ + 10 NADH  (hepatocyte_mitochondrion)

807. Beta oxidation of fatty acid
   10 CoA + "docosahexaenoyl-CoA (C22:6CoA, n-3)" + 4 FAD + 10 H2O + 10 NAD+ => 11 Acetyl-CoA + 4 FADH2 + 10 H+ + 10 NADH  (hepatocyte_mitochondrion)

808. Ferrochelatase, mitochondrial
   Fe2+ + Protoporphyrin => H+ + Protoheme  (hepatocyte_mitochondrion)

809. formate-tetrahydrofolate ligase, mitochondrial
   ATP + Formate + "5,6,7,8-Tetrahydrofolate" <=> 10-Formyltetrahydrofolate + ADP + Phosphate  (hepatocyte_mitochondrion)

810. methenyltetrahydrofolate cyclohydrolase, mitochondrial
   H2O + "5,10-Methenyltetrahydrofolate" <=> 10-Formyltetrahydrofolate + H+  (hepatocyte_mitochondrion)

811. L-glutamate 5-semialdehyde dehydratase (spontaneous)
   L-Glutamate 5-semialdehyde <=> 1-Pyrroline-5-carboxylate + H+ + H2O  (hepatocyte_cytosol)

812. pyrroline-5-carboxylate reductase
   1-Pyrroline-5-carboxylate + 2 H+ + NADH => NAD+ + L-Proline  (hepatocyte_cytosol)

813. pyrroline-5-carboxylate reductase
   1-Pyrroline-5-carboxylate + 2 H+ + NADPH => NADP+ + L-Proline  (hepatocyte_cytosol)

814. glucose-6-phosphatase
   D-Glucose 6-phosphate + H2O => D-Glucose + Phosphate  (hepatocyte_endoplasmic_reticulum)

815. glucose 6-phosphate dehydrogenase, endoplasmic reticulum
   D-Glucose 6-phosphate + NADP+ => "6-phospho-D-glucono-1,5-lactone" + H+ + NADPH  (hepatocyte_endoplasmic_reticulum)

816. 6-phosphogluconolactonase, endoplasmic reticulum
   "6-phospho-D-glucono-1,5-lactone" + H2O => 6-Phospho-D-gluconate + H+  (hepatocyte_endoplasmic_reticulum)

817. galactokinase
   ATP + D-Galactose => ADP + alpha-D-Galactose 1-phosphate + H+  (hepatocyte_cytosol)

818. UDPglucose--hexose-1-phosphate uridylyltransferase
   alpha-D-Galactose 1-phosphate + UDPglucose <=> D-Glucose 1-phosphate + UDPgalactose  (hepatocyte_cytosol)

819. UTP-glucose-1-phosphate uridylyltransferase
   D-Glucose 1-phosphate + H+ + UTP <=> Diphosphate + UDPglucose  (hepatocyte_cytosol)

820. glycogen synthase (UDPGlc)
   UDPglucose => glycogen + H+ + UDP  (hepatocyte_cytosol)

821. glycogen phosphorylase
   glycogen + Phosphate => D-Glucose 1-phosphate  (hepatocyte_cytosol)

822. phosphoglucomutase
   D-Glucose 1-phosphate <=> D-Glucose 6-phosphate  (hepatocyte_cytosol)

823. glucose 6-phosphate dehydrogenase
   D-Glucose 6-phosphate + NADP+ <=> "6-phospho-D-glucono-1,5-lactone" + H+ + NADPH  (hepatocyte_cytosol)

824. 6-phosphogluconolactonase
   "6-phospho-D-glucono-1,5-lactone" + H2O => 6-Phospho-D-gluconate + H+  (hepatocyte_cytosol)

825. phosphogluconate dehydrogenase
   6-Phospho-D-gluconate + NADP+ => CO2 + NADPH + D-Ribulose 5-phosphate  (hepatocyte_cytosol)

826. ribulose 5-phosphate 3-epimerase
   D-Ribulose 5-phosphate <=> D-Xylulose 5-phosphate  (hepatocyte_cytosol)

827. transketolase
   alpha-D-Ribose 5-phosphate + D-Xylulose 5-phosphate <=> Glyceraldehyde 3-phosphate + Sedoheptulose 7-phosphate  (hepatocyte_cytosol)

828. fructose-bisphosphate aldolase
   "D-Fructose 1,6-bisphosphate" <=> Dihydroxyacetone phosphate + Glyceraldehyde 3-phosphate  (hepatocyte_cytosol)

829. D-Fructose 1-phosphate D-glyceraldehyde-3-phosphate-lyase
   D-Fructose 1-phosphate <=> Dihydroxyacetone phosphate + D-Glyceraldehyde  (hepatocyte_cytosol)

830. glycerol-3-phosphate dehydrogenase (NAD)
   sn-Glycerol 3-phosphate + NAD+ <=> Dihydroxyacetone phosphate + H+ + NADH  (hepatocyte_cytosol)

831. triose-phosphate isomerase
   Dihydroxyacetone phosphate <=> Glyceraldehyde 3-phosphate  (hepatocyte_cytosol)

832. glyceraldehyde-3-phosphate dehydrogenase (NAD)
   Glyceraldehyde 3-phosphate + NAD+ + Phosphate <=> 3-Phospho-D-glyceroyl phosphate + H+ + NADH  (hepatocyte_cytosol)

833. phosphoglycerate kinase
   3-Phospho-D-glyceroyl phosphate + ADP <=> 3-Phospho-D-glycerate + ATP  (hepatocyte_cytosol)

834. phosphoglycerate dehydrogenase
   3-Phospho-D-glycerate + NAD+ <=> 3-Phosphohydroxypyruvate + H+ + NADH  (hepatocyte_cytosol)

835. phosphoglycerate mutase
   3-Phospho-D-glycerate <=> D-Glycerate 2-phosphate  (hepatocyte_cytosol)

836. transaldolase
   Glyceraldehyde 3-phosphate + Sedoheptulose 7-phosphate <=> D-Erythrose 4-phosphate + D-Fructose 6-phosphate  (hepatocyte_cytosol)

837. transketolase
   D-Erythrose 4-phosphate + D-Xylulose 5-phosphate <=> D-Fructose 6-phosphate + Glyceraldehyde 3-phosphate  (hepatocyte_cytosol)

838. mannose-6-phosphate isomerase
   D-Mannose 6-phosphate <=> D-Fructose 6-phosphate  (hepatocyte_cytosol)

839. phosphofructokinase
   ATP + D-Fructose 6-phosphate => ADP + "D-Fructose 1,6-bisphosphate" + H+  (hepatocyte_cytosol)

840. fructose-bisphosphatase
   "D-Fructose 1,6-bisphosphate" + H2O => D-Fructose 6-phosphate + Phosphate  (hepatocyte_cytosol)

841. 6-phosphofructo-2-kinase
   ATP + D-Fructose 6-phosphate => ADP + "D-Fructose 2,6-bisphosphate" + H+  (hepatocyte_cytosol)

842. Fructose-2,6-bisphosphate 2-phosphatase
   "D-Fructose 2,6-bisphosphate" + H2O => D-Fructose 6-phosphate + Phosphate  (hepatocyte_cytosol)

843. glucose-6-phosphate isomerase
   D-Glucose 6-phosphate <=> D-Fructose 6-phosphate  (hepatocyte_cytosol)

844. triokinase
   ATP + D-Glyceraldehyde => ADP + Glyceraldehyde 3-phosphate + H+  (hepatocyte_cytosol)

845. ribose-5-phosphate isomerase
   alpha-D-Ribose 5-phosphate <=> D-Ribulose 5-phosphate  (hepatocyte_cytosol)

846. myo-Inositol-1-phosphate synthase
   D-Glucose 6-phosphate => 1D-myo-Inositol 1-phosphate  (hepatocyte_cytosol)

847. myo-inositol 1-phosphatase
   H2O + 1D-myo-Inositol 1-phosphate => myo-Inositol + Phosphate  (hepatocyte_cytosol)

848. UDPglucose 4-epimerase
   UDPglucose <=> UDPgalactose  (hepatocyte_cytosol)

849. glutaminase, mitochondrial
   L-Glutamine + H2O => L-Glutamate + Ammonium  (hepatocyte_mitochondrion)

850. glycine cleavage system, mitochondrial
   Glycine + NAD+ + "5,6,7,8-Tetrahydrofolate" => CO2 + "5,10-Methylenetetrahydrofolate" + NADH + Ammonium  (hepatocyte_mitochondrion)

851. methylenetetrahydrofolate dehydrogenase (NAD), mitochondrial
   "5,10-Methylenetetrahydrofolate" + NAD+ <=> "5,10-Methenyltetrahydrofolate" + NADH  (hepatocyte_mitochondrion)

852. methylenetetrahydrofolate dehydrogenase (NADP), mitochondrial
   "5,10-Methylenetetrahydrofolate" + NADP+ <=> "5,10-Methenyltetrahydrofolate" + NADPH  (hepatocyte_mitochondrion)

853. glycerol kinase
   ATP + Glycerol => ADP + sn-Glycerol 3-phosphate + H+  (hepatocyte_cytosol)

854. GTP cyclohydrolase I
   GTP + H2O => "2-Amino-4-hydroxy-6-(erythro-1,2,3-trihydroxypropyl)dihydropteridine triphosphate" + Formate + H+  (hepatocyte_cytosol)

855. 6-pyruvoyltetrahydropterin synthase
   "2-Amino-4-hydroxy-6-(erythro-1,2,3-trihydroxypropyl)dihydropteridine triphosphate" => "6-Pyruvoyl-5,6,7,8-tetrahydropterin" + Inorganic triphosphate  (hepatocyte_cytosol)

856. sepiapterin reductase, reversible
   "6-Pyruvoyl-5,6,7,8-tetrahydropterin" + 2 H+ + 2 NADPH <=> 2 NADP+ + Tetrahydrobiopterin  (hepatocyte_cytosol)

857. dihydropteridine reductase
   "6,7-Dihydrobiopterin" + H+ + NADH <=> NAD+ + Tetrahydrobiopterin  (hepatocyte_cytosol)

858. phenylalanine 4-monooxygenase
   O2 + L-Phenylalanine + Tetrahydrobiopterin => "6,7-Dihydrobiopterin" + H2O + L-Tyrosine  (hepatocyte_cytosol)

859. tyrosine 3-monooxygenase
   O2 + Tetrahydrobiopterin + L-Tyrosine => "6,7-Dihydrobiopterin" + H2O + "3,4-Dihydroxy-L-phenylalanine"  (hepatocyte_cytosol)

860. inorganic triphosphatase
   H2O + Inorganic triphosphate => H+ + Phosphate + Diphosphate  (hepatocyte_cytosol)

861. guanylate cyclase
   GTP => "3',5'-Cyclic GMP" + Diphosphate  (hepatocyte_cytosol)

862. 3',5'-cyclic-nucleotide phosphodiesterase
   "3',5'-Cyclic GMP" + H2O => GMP + H+  (hepatocyte_cytosol)

863. carbonate dehydratase (HCO3 equilibration reaction)
   CO2 + H2O <=> H+ + Bicarbonate  (hepatocyte_cytosol)

864. HCO3 equilibration reaction, mitochondrial
   CO2 + H2O <=> H+ + Bicarbonate  (hepatocyte_mitochondrion)

865. hexokinase (D-glucose:ATP)
   ATP + D-Glucose => ADP + D-Glucose 6-phosphate + H+  (hepatocyte_cytosol)

866. hexokinase (D-mannose:ATP)
   ATP + D-Mannose => ADP + H+ + D-Mannose 6-phosphate  (hepatocyte_cytosol)

867. histidase
   L-Histidine <=> Ammonium + Urocanate  (hepatocyte_cytosol)

868. urocanase
   H2O + Urocanate => 4-Imidazolone-5-propanoate  (hepatocyte_cytosol)

869. imidazolonepropionase
   4-Imidazolone-5-propanoate + H2O => N-Formimidoyl-L-glutamate  (hepatocyte_cytosol)

870. IMP dehydrogenase
   H2O + IMP + NAD+ => H+ + NADH + Xanthosine 5'-phosphate  (hepatocyte_cytosol)

871. ketohexokinase
   ATP + D-Fructose => ADP + D-Fructose 1-phosphate + H+  (hepatocyte_cytosol)

872. mevalonate kinase (atp)
   ATP + (R)-Mevalonate => (R)-5-Phosphomevalonate + ADP + H+  (hepatocyte_peroxisome)

873. phosphomevalonate kinase, reversible, peroxisome
   (R)-5-Phosphomevalonate + ATP <=> (R)-5-Diphosphomevalonate + ADP  (hepatocyte_peroxisome)

874. diphosphomevalonate decarboxylase
   (R)-5-Diphosphomevalonate + ATP => ADP + CO2 + Isopentenyl diphosphate + Phosphate  (hepatocyte_peroxisome)

875. isopentenyl-diphosphate D-isomerase, peroxisomal
   Isopentenyl diphosphate <=> Dimethylallyl diphosphate  (hepatocyte_peroxisome)

876. nucleoside-diphosphate kinase (ATP:GDP)
   ATP + GDP <=> ADP + GTP  (hepatocyte_cytosol)

877. nucleoside-diphosphate kinase (ATP:GDP)
   ATP + GDP <=> ADP + GTP  (hepatocyte_mitochondrion)

878. nucleoside-diphosphate kinase (ATP:UDP)
   ATP + UDP <=> ADP + UTP  (hepatocyte_cytosol)

879. CTP synthase (NH3)
   ATP + Ammonium + UTP => ADP + CTP + 2 H+ + Phosphate  (hepatocyte_cytosol)

880. 5'-nucleotidase (CMP)
   CMP + H2O => Cytidine + Phosphate  (hepatocyte_cytosol)

881. cytidine deaminase
   Cytidine + H+ + H2O => Ammonium + Uridine  (hepatocyte_cytosol)

882. uridine kinase (ATP:Uridine)
   ATP + Uridine => ADP + H+ + UMP  (hepatocyte_cytosol)

883. 5'-nucleotidase (UMP)
   H2O + UMP => Phosphate + Uridine  (hepatocyte_cytosol)

884. uridine kinase (GTP:Uridine)
   GTP + Uridine => GDP + H+ + UMP  (hepatocyte_cytosol)

885. UMP kinase
   ATP + UMP <=> ADP + UDP  (hepatocyte_cytosol)

886. uridine kinase (ITP:Uridine)
   ITP + Uridine => H+ + IDP + UMP  (hepatocyte_cytosol)

887. nucleoside-diphophate kinase (ATP:IDP)
   ATP + IDP <=> ADP + ITP  (hepatocyte_cytosol)

888. cytidine kinase (ATP)
   ATP + Cytidine => ADP + CMP + H+  (hepatocyte_cytosol)

889. 5'-nucleotidase (AMP)
   AMP + H2O => Adenosine + Phosphate  (hepatocyte_cytosol)

890. Nucleoside triphosphate pyrophosphorylase (atp)
   ATP + H2O => AMP + H+ + Diphosphate  (hepatocyte_mitochondrion)

891. orotidine-5'-phosphate decarboxylase
   H+ + Orotidine 5'-phosphate => CO2 + UMP  (hepatocyte_cytosol)

892. orotate phosphoribosyltransferase
   Orotidine 5'-phosphate + Diphosphate <=> Orotate + 5-Phospho-alpha-D-ribose 1-diphosphate  (hepatocyte_cytosol)